SPR6 (SGD:S000000917)
Organism: Saccharomyces cerevisiae S288C
Type: Gene Ontology causal activity model

Annotated activities:
- SPR6 has no recorded molecular function [no data found: GO_REF:0000015]
- SPR6 acts in ascospore formation [expression pattern: PMID 2253272]
Other statements:
- SPR6 (located in mitochondrion) [high throughput direct assay: PMID 24390141]